# FLO8 regulon

Organism: Candida albicans SC5314
Source: YEASTRACT+
Targets: 1596 genes: 1247 with DNA binding evidence, 514 with expression evidence, 165 with both
Sign: positive means that the factor raises the gene's expression

ChIP (direct evidence; PMID 25784162). Strain SC5314. Condition: Biofilm. Genes bound (6):
BRG1, EFG1, FLO8, GAL4, NDT80, RFX2

ChIP (direct evidence; PMID 30615616). Strain SN95. Condition: Filamentous growth (YPD + 10% serum at 37.C for 1h). Genes bound (1):
TEC1

Chip-on-chip (direct evidence; PMID 30615616). Strain SN95. Condition: Filamentous growth (YPD + 10% serum at 37.C for 1h). Genes bound (433):
AAP1, ADE4, AGC1, AGO1, ALS7, ANP1, ARC18, ASN1, ATO9, BCY1, BMT1, BPH1, BRG1, C1_00700W_A, C1_00790W_A, C1_00830W_A, C1_00860W_A, C1_01130W_A, C1_01290C_A, C1_01710W_A, C1_02290C_A, C1_02310C_A, C1_02320C_A, C1_02330C_A, C1_02490C_A,
C1_02510W_A, C1_03430W_A, C1_03920C_A, C1_03940W_A, C1_04040C_A, C1_04270C_A, REC8, C1_04960C_A, C1_04970W_A, C1_05180C_A, C1_05890W_A, C1_05900W_A, C1_05990C_A, C1_06000W_A, C1_06030C_A, C1_06150W_A, C1_06160W_A, C1_06350W_A, C1_07040C_A, C1_07360W_A, C1_07980C_A, PPR13, C1_08920W_A, C1_09060C_A, C1_09540W_A,
C1_10570C_A, C1_10840C_A, C1_10850W_A, C1_11900C_A, C1_11920W_A, C1_12630C_A, MMS2, C1_12660W_A, C1_12750C_A, C1_12820C_A, C1_13250W_A, C1_13370W_A, C1_13380W_A, ZMS1, C1_14160W_A, VPS54, C2_01230W_A, C2_01820C_A, C2_01920C_A, C2_02090W_A, C2_02150C_A, C2_02170W_A, ZRT3, C2_03780C_A, SMX2,
C2_03910C_A, C2_04000C_A, C2_04410W_A, C2_05390C_A, C2_05410W_A, C2_06650C_A, C2_06710W_A, C2_06760C_A, C2_07720C_A, C2_08180C_A, C2_08200W_A, C2_09070C_A, C2_10010C_A, C2_10130W_A, C3_00730W_A, C3_01120W_A, C3_01180C_A, C3_01340W_A, C3_01540W_A, C3_01800C_A, C3_02330C_A, C3_02350W_A, C3_05510W_A, C3_06520C_A, IML3,
C3_06950W_A, C3_06990W_A, C3_07120W_A, C3_07170C_A, C3_07240W_A, C3_07550C_A, C4_00750C_A, C4_01730C_A, C4_02400C_A, C4_02690W_A, C4_02740W_A, C4_03080W_A, C4_03600C_A, C4_03750C_A, C4_03770W_A, C4_03780C_A, C4_03870C_A, C4_03950C_A, C4_05220C_A, C4_05330C_A, C4_05340W_A, C4_05400C_A, C4_06420W_A, C5_00530W_A, C5_00600C_A,
C5_01090C_A, C5_02640W_A, C5_03000C_A, C5_03110C_A, C5_03260C_A, C5_03410C_A, C5_03650C_A, CSU52, C5_03930C_A, C5_03980W_A, C5_04010C_A, C5_04030W_A, C5_05070W_A, C6_00290W_A, C6_00760W_A, C6_01080C_A, C6_01360W_A, C6_01480W_A, C6_01490C_A, C6_02160W_A, C6_02410W_A, C6_03470W_A, C6_04070C_A, C6_04080W_A, C6_04100W_A,
C6_04250W_A, C6_04410C_A, C7_00350C_A, C7_00760C_A, C7_00780W_A, C7_00810W_A, C7_00840C_A, C7_00850W_A, C7_00910C_A, C7_01150W_A, C7_01280C_A, FMP28, C7_01390W_A, C7_01430C_A, C7_01680C_A, C7_01690W_A, MCP1, C7_02670W_A, EPT1, C7_03410C_A, C7_03800W_A, C7_03860W_A, C7_04210C_A, CAM1-1, CAS5,
CBF1, CBP1, CDC20, CHS4, CKS1, CLN3, COQ5, CPA1, CPH1, CRD2, CRM1, CRZ2, CR_00710C_A, CR_02550C_A, CR_02610C_A, CR_02630C_A, CR_02690W_A, CR_02700W_A, CR_03470W_A, CR_03840C_A, CR_03860C_A, CR_04680C_A, CR_04710W_A, CR_04750W_A, CR_04920W_A,
CR_05580C_A, CR_05800C_A, CR_06140W_A, CR_06450W_A, ICE2, CR_06650C_A, CR_06920W_A, CR_06970C_A, CR_07830C_A, CR_07870W_A, CR_08260C_A, CR_08270W_A, CR_08280W_A, CR_09440C_A, CR_09500C_A, STU2, CR_09530C_A, CR_09800C_A, CR_09830W_A, CR_10130W_A, CR_10200W_A, CST5, CTA4, CTF8, CUP9,
CYB5, CYC1, DEF1, DFI1, DSE1, EAF6, ECM1, EFG1, EFH1, ENA21, ENT3, ERD1, FCR1, FCY24, FET31, FET34, FGR42, FGR47, GAC2, GAL1, GAL10, GAL102, GAL7, GDS1, GIT3,
GLN1, GLX3, GPD1, GPI13, GPX3, GRP2, GST3, GZF3, HAP41, HEM3, HGT3, HMS1, HOC1, HRR25, HSP104, HSP21, HSP70, HST1, HST7, HUT1, IFA14, IFF9, IHD2, INN1, ISU1,
KAR2, KSP1, KTI11, LRG1, MAD2, MAK16, MDN1, MDR1, MEC1, MIH1, MNN11, MOH1, MP65, MRS7, MSI3, MSU1, MTW1, NIF3, NMT1, NRG1, NSP1, NUO1, OFD1, OPI1, ORF298,
ORM1, PAM16, PBR1, PDC2, PDE2, PEX6, PFK26, PGA16, PGA41, PGA56, PGA57, PGA59, PGA62, PMT1, PMT2, PRI2, PRP39, RAD51, RAM1, RBT5, RDN5, REX3, RFC2, RFG1, RGA2,
RMP1, RPB4, RPC31, RPG1A, RPL9B, RPS8A, RRP42, SAP7, SAP99, SBP1, SCS7, SCW4, SEC22, SEC5, SEC9, SHA3, SIM1, SIS1, SKO1, SMC2, SMI1B, SPB1, SPO75, SSA2, SSN6,
SSU81, STE18, STE2, STN1, STP2, STR2, SUV3, TCC1, TEC1, TEF4, THI13, TIM21, TLO34, TOS1, TRP3, TSC11, TYE7, URA2, URA3, VMA13, VMA8, VTC3, WOR2, WOR4, YAE1,
YHB1, YNK1, ZCF1, ZCF31, ZCF35, ZCF4, tC(GCA)1, tC(GCA)2, tD(GUC)2, tD(GUC)3, tD(GUC)4, tD(GUC)7, tE(CUC)1, tE(UUC)5, tF(GAA)2, tG(GCC)1, tG(GCC)6, tH(GUG)1, tI(AAU)3, tK(UUU)3, tK(UUU)4, tK(UUU)5, tN(GUU)3, tN(GUU)4, tP(UGG)4,
tP(UGG)5, tQ(UUG)1, tR(CCG)1, tR(UCU)2, tS(AGA)2, tS(GCU)1, tS(GCU)2, tT(AGU)3, tV(AAC)5, tV(AAC)6, tV(UAC)1, tW(CCA)1, tY(GUA)3, C7_01770W_A, C6_00450C_A, C1_13210C_A, C7_00650W_A, C2_10040W_A, CR_06350C_A, C1_02140C_A, C1_13150W_A, C5_04040C_A, CR_02480W_A, C3_03940C_A, C4_02380W_A,
C4_02730C_A, C4_03970W_A, C5_00520W_A, C4_06320C_A, C1_01310W_A, C7_04220W_A, C5_04820W_A, C3_07720C_A

Chip-on-chip (direct evidence; PMID 30615616). Strain SN95. Condition: Filamentous growth (YPD + 10% serum at 37.C for 3h). Genes bound (890):
AAT1, AAT21, ABP1, ACH1, ACO1, ACS1, ACS2, ADA2, ADAEC, ADE2, ADE8, ADH1, ADH2, ADH5, ADK1, AGE3, AGO1, AGP2, AHP1, AHP2, ALD5, ALG8, ALP1, ALR1, ALS1,
ANB1, APA2, ARF1, ARF2, ARG1, ARO10, ASG7, ASH2, ASN1, ASR3, ATC1, ATO1, ATO10, ATO2, ATP1, ATP2, AXL1, AXL2, BCR1, BCY1, BDF1, BEM1, BFA1, BIO2, BMH1,
BUB2, BUB3, BUD31, BUL1, C1_00020C_A, C1_00270W_A, NAA25, C1_00570C_A, GAC1, C1_01490W_A, C1_01620C_A, C1_01710W_A, C1_02270C_A, C1_02290C_A, C1_02330C_A, C1_02410C_A, C1_02450C_A, PMP5, C1_03170C_A, C1_03400W_A, C1_03460C_A, C1_03910C_A, C1_03960C_A, C1_04090C_A, C1_04110W_A,
C1_04160C_A, C1_04180W_A, C1_04490W_A, C1_04580C_A, C1_04600C_A, C1_04930C_A, C1_04990C_A, C1_05150C_A, C1_05160C_A, SKY1, C1_06350W_A, C1_06820W_A, C1_06890C_A, C1_06970C_A, RTT102, C1_07160C_A, C1_07210C_A, C1_07220W_A, C1_07990C_A, C1_08340C_A, YPK1, C1_08610C_A, C1_08630W_A, C1_09240C_A, C1_09320C_A,
C1_09540W_A, C1_09910C_A, C1_10190W_A, C1_10350C_A, C1_10360C_A, C1_10580C_A, C1_10810W_A, C1_10840C_A, C1_10850W_A, C1_10880W_A, C1_11080W_A, C1_11200W_A, C1_11270W_A, C1_11320C_A, C1_11670W_A, C1_11850W_A, C1_12570C_A, C1_12580W_A, C1_12740W_A, C1_12800W_A, C1_13130C_A, C1_13250W_A, C1_13490C_A, C1_13810W_A, SMF13,
C1_14190C_A, C1_14200W_A, C1_14350W_A, C2_00760C_A, C2_00770W_A, C2_00860C_A, C2_00870W_A, C2_00880W_A, C2_01030W_A, C2_01040W_A, C2_01310W_A, C2_01680C_A, C2_01690W_A, C2_01750C_A, C2_01760C_A, C2_01860C_A, C2_01930C_A, ZRT3, ZRC1, C2_02960C_A, C2_03460C_A, C2_03760C_A, C2_03780C_A, C2_04000C_A, RIM111,
C2_04620W_A, C2_04670W_A, C2_05160C_A, C2_05710C_A, SKY2, C2_06740W_A, C2_07630C_A, C2_07640W_A, C2_08150W_A, C2_08380C_A, C2_08390W_A, C2_08700C_A, C2_08720W_A, C2_08830W_A, C2_08910C_A, C2_08920W_A, C2_09180W_A, C2_09420W_A, C2_09880C_A, C2_09960W_A, C2_09980W_A, C2_10120W_A, UBP8, ECS1, MIG2,
C2_10600W_A, C3_00210C_A, C3_00790W_A, EIS1, C3_01130C_A, C3_01140W_A, C3_01310W_A, C3_01680C_A, C3_01690W_A, C3_01820W_A, PAL1, C3_02290W_A, YSY6, C3_02710W_A, C3_03370C_A, QCR6, NUS1, C3_05060W_A, C3_05250C_A, C3_05450C_A, C3_05660C_A, C3_05680W_A, C3_05750C_A, C3_05760W_A, C3_06550C_A,
C3_06560W_A, C3_06860C_A, IML3, C3_06970W_A, C3_07070C_A, C3_07140C_A, C3_07170C_A, C3_07550C_A, C3_07850W_A, C4_00750C_A, C4_00910C_A, C4_00920C_A, C4_00940W_A, C4_00950C_A, C4_01300W_A, C4_01420W_A, C4_01760W_A, C4_02400C_A, C4_02720C_A, C4_02740W_A, C4_02930W_A, C4_03830W_A, C4_03950C_A, C4_04020C_A, C4_05400C_A,
C4_05590W_A, C4_05900C_A, C4_06420W_A, C5_00350C_A, C5_00390C_A, C5_00510W_A, C5_00790C_A, SET5, C5_01090C_A, C5_01530C_A, C5_01540W_A, C5_01880C_A, C5_01900C_A, SRG1, C5_02510C_A, C5_02520W_A, C5_02590C_A, C5_02640W_A, C5_02810W_A, RUT1, C5_03150W_A, C5_03260C_A, C5_03300C_A, C5_03880C_A, CSU52,
C5_03960W_A, CWC25, C5_04770W_A, C5_04940W_A, C5_04950C_A, C5_04960W_A, OCT1, C6_00760W_A, C6_00890W_A, AIP5, C6_00920W_A, C6_01360W_A, C6_01420C_A, C6_01450C_A, C6_01550C_A, C6_01560W_A, C6_01590W_A, C6_01780C_A, C6_02030C_A, SLM2, C6_02330W_A, C6_02680W_A, C6_02980C_A, C6_02990W_A, C6_03180C_A,
C6_03260W_A, C6_03370W_A, C6_03800C_A, C6_03820C_A, C6_04080W_A, C6_04110W_A, C6_04230W_A, C6_04280W_A, C7_00350C_A, C7_00410C_A, C7_00420C_A, C7_00430W_A, C7_00490C_A, C7_00760C_A, C7_00770W_A, GDA100, C7_00920C_A, C7_01390W_A, C7_01430C_A, C7_01510W_A, C7_01700W_A, C7_01710W_A, C7_01910C_A, C7_02220C_A, C7_02540W_A,
C7_02850W_A, C7_02920W_A, C7_03240W_A, C7_03410C_A, C7_03550C_A, C7_03560W_A, C7_04090C_A, ENV7, C7_04210C_A, CAN2, CAN3, CAR1, CAT1, CAT2, CBF1, CBP1, CCC1, CCE1, CCP1, CDA2, CDC19, CDC21, CDC28, CDC34, CDG1,
CDR1, CDR11, CDR4, CDS1, CEK2, CHA1, CHS7, CIRT4B, CIT1, CLB4, CLG1, CMK1, CNT, COF1, COX19, COX5, COX6, CPH2, CRH11, CRP1, CRZ2, CR_00040C_A, CR_00110W_A, CR_00290W_A, CR_00350W_A,
CR_00370W_A, VHR1, CR_01950W_A, CR_02630C_A, CR_02800C_A, CR_03250C_A, CR_03260W_A, CR_03470W_A, CR_04270C_A, CR_04600W_A, CR_04680C_A, CR_04710W_A, CR_04820W_A, CR_04830C_A, CR_04970C_A, CR_05580C_A, MDM36, CR_05750W_A, CR_06090W_A, CR_06140W_A, CR_06570C_A, ICE2, CR_06650C_A, CR_06820W_A, CR_07140C_A,
CR_07460C_A, CR_07470W_A, CR_07500W_A, SMB1, CR_07640C_A, CR_07830C_A, CR_07840C_A, CR_07850W_A, CR_07910C_A, CR_07920W_A, CR_08270W_A, CR_08380C_A, CR_08410W_A, CR_08420W_A, CR_08710W_A, SLP3, CR_09440C_A, CR_09530C_A, CR_09570W_A, CR_09580C_A, CR_09590W_A, CR_09620C_A, CR_09660W_A, CR_09750C_A, GNP2,
CR_10120C_A, CR_10140W_A, CR_10830C_A, CSE4, CSP37, CTA4, CTA9, CTN1, CTN3, CTR1, CTR2, CUP9, CWH8, CYB2, CYC1, CYP1, CYS3, DBP5, DBR1, DCK1, DCW1, DDR48, DED1, DEF1, DFI1,
DHH1, DIP5, DLD1, DOG1, DOT5, DRE2, DUR32, DYN1, EAF6, ECI1, ECM21, ECM29, ECM33, ECM331, EFT2, EMC9, ENO1, EPL1, ERG25, ERG251, ERG5, ERG6, ESA1, FAA21, FBA1,
FBP1, FCA1, FCR1, FCY21, FEN1, FET34, FGR37, FIG1, FKH2, FLC1, FMP27, FMP45, FOX2, FRP1, FRP3, FRP6, FRS2, FUN31, GAC2, GAL1, GAL10, GAL102, GAL4, GAL7, GAP1,
GAP6, GCD6, GCN1, GCN4, GDB1, GDE1, GDH2, GEF2, GFA1, GIG1, GIS2, GIT3, GLC7, GLK1, GLK4, GLN1, GLN3, GLX3, GLY1, GNA1, GNP1, GPH1, GPM1, GPM2, GPR1,
GPX2, GRP2, GSL1, GSY1, GTR1, GUT2, GZF3, HAP41, HAS1, HBR2, HEM13, HEX3, HGT1, HGT19, HGT2, HGT4, HGT6, HGT7, HGT8, HHF1, HHF22, HHT1, HHT2, HHT21, HIP1,
HIS1, HMO1, HMS1, HNM1, HRQ2, HRR25, HRT2, HSL1, HSP104, HSP21, HSP60, HSP70, HSP78, HSX11, HTA2, HXK2, ICL1, IDP2, IFD6, IFE2, IHD1, ILV2, ILV3, ILV5, INO2,
INO4, IPK1, IPL1, IPT1, IQG1, ISA1, ISU1, ITR1, JEN2, KAR2, KGD1, KGD2, KIN3, KIS2, KNS1, KRE6, KTI11, KTR4, LEU1, LEU42, LEU5, LPD1, LSP1, LYS2, LYS22,
MAC1, MAF1, MAK21, MAL31, MCM1, MCR1, MCT1, MDG1, MDH1, MDJ2, MDM34, MDR1, MED21, MET13, MHP1, MIF2, MIG1, MIR1, MIT1, MLS1, MNN1, MNN12, MNN14, MNT1, MOH1,
MP65, MRS7, MSI3, MSN4, MSN5, MUP1, MVD, NCE102, NCE103, NCP1, NDE1, NDT80, NHP6A, NHX1, NIT2, NMD5, NSP1, NUO1, OCH1, OLE1, ORC1, OSM1, OSM2, PBS2, PCK1,
PCL5, PDC11, PDK2, PDR16, PDX1, PDX3, PET9, PEX11, PEX13, PEX17, PEX22, PEX7, PFK1, PFK2, PGA14, PGA32, PGA48, PGA56, PGA59, PGA62, PGI1, PGK1, PHM7, PHO15, PHO4,
PHO84, PIL1, PIR1, PKH3, PMA1, PMC1, POL30, POR1, POT1-2, PPS1, PSP1, PTC2, PTC4, PTC8, PTK2, PTP2, PTR22, PUT1, RAD32, RAS1, RAX2, RBT5, RCT1, RDN18, REG1,
REV3, RGS2, RHB1, RHD1, RHO3, RIA1, RIM101, RKI1, RMT2, RNR22, RNR3, ROA1, ROB1, RPL10, RPL16A, RPL20B, RPL27A, RPL42, RPM2, RPN4, RPO21, RPS1, RPS12, RPS17B, RPS21,
RPS5, RPS6A, RPS7A, RPS8A, RRD1, RSN1, RVB2, SAL6, SAM2, SAP5, SAP9, SBP1, SCS7, SCW11, SDC1, SDH12, SDS24, SEC61, SEF1, SET6, SFC1, SFP1, SFU1, SGS1, SHA3,
SIM1, SIP5, SIS1, SLC1, SLD1, KER1, SLR1, SLY41, SMD3, SMF12, SMI1, SMM1, SNF2, SNT1, SOD2, SOD6, SPC19, SPO11, SPO22, SPT23, SPT7, SSA2, SSC1, SSK1, SSN3,
SSN6, SSR1, SSU1, STB3, STE24, STF2, STP2, STP4, SUI1, SUI2, SUR7, SUT1, SWE1, TCC1, TDH3, TEC1, TEF1, TEF4, TEM1, TES1, TIM17, TIM21, TIM22, TKL1, TLO34,
TOA2, TOS1, TPI1, TPO3, TPS2, TPS3, TRS20, TRS33, TRY3, TRY4, TUF1, TUS1, TYE7, UBC8, UBI4, UCF1, VAC8, VPS27, VPS4, VPS41, WAL1, WH11, WSC1, WSC4, XYL2,
YAK1, YHB1, YHM2, YKE2, YNK1, YOX1, YTH1, YUH2, YWP1, ZCF13, ZCF20, ZCF23, ZCF27, ZCF39, ZRT2, ZSF1, ZWF1, tA(AGC)7, tC(GCA)1, tC(GCA)2, tD(GUC)6, tD(GUC)7, tE(UUC)3, tE(UUC)4, tE(UUC)6,
tF(GAA)4, tF(GAA)5, tG(GCC)1, tG(GCC)3, tG(GCC)5, tH(GUG)3, tK(CUU)1, tK(CUU)2, tK(UUU)1, tK(UUU)2, tK(UUU)4, tK(UUU)5, tL(AAG)1, tL(CAA)1, tL(CAA)5, tL(UAA)2, tN(GUU)1, tN(GUU)2, tN(GUU)4, tP(AGG)1, tR(CCG)1, tR(CCU)1, tR(UCU)5, tS(AGA)4, tS(GCU)2,
tT(AGU)1, tV(CAC)1, tV(UAC)1, tW(CCA)1, tY(GUA)3, C7_01770W_A, C2_00130W_A, C6_00450C_A, C2_09210W_A, C2_08300C_A, CR_04670C_A, CR_05320C_A, C7_00900W_A, CR_00550W_A, C1_02560W_A, C3_03700C_A, C1_04250C_A, C2_10040W_A, C3_04240C_A, C1_02140C_A, C7_02230W_A, C1_13150W_A, CR_07610C_A, C4_01180W_A, C1_14370W_A,
C1_03970W_A, CR_02480W_A, CR_01460C_A, C4_02380W_A, C4_02730C_A, CR_00790C_A, C1_13460W_A, C4_06320C_A, C5_04500W_A, C5_03340W_A, C2_00990W_A, C1_13090W_A, C5_04820W_A, C3_07720C_A, C1_10370W_A

Chip-on-chip (direct evidence; PMID 30615616). Strain SN95. Condition: Control, YPD, 30.C. Genes bound (284):
ACH1, ACS2, ADAEC, ADH1, AGP2, AHP2, ALS4, AQY1, AXL2, BCR1, BCY1, BFA1, BMT1, BMT4, BMT6, BRG1, C1_00270W_A, GAC1, C1_01360C_A, C1_01510W_A, C1_02330C_A, C1_04990C_A, C1_05150C_A, C1_05950C_A, C1_09320C_A,
C1_09540W_A, C1_10350C_A, C1_10360C_A, C1_10840C_A, C1_10850W_A, C1_11080W_A, C1_13130C_A, C1_13250W_A, C1_13490C_A, C2_01310W_A, C2_01750C_A, C2_01930C_A, C2_03110W_A, C2_03970W_A, C2_04000C_A, C3_00310C_A, C3_01180C_A, C3_01540W_A, C3_05290C_A, C3_05450C_A, C3_06830C_A, C3_06860C_A, IML3, C3_07140C_A, C3_07170C_A,
C3_07550C_A, C4_00750C_A, C4_01730C_A, C4_02400C_A, C4_02720C_A, C4_02740W_A, C4_03950C_A, C4_05590W_A, C4_05900C_A, C4_06420W_A, C5_01090C_A, SRG1, C5_03260C_A, CSU52, C5_04140W_A, C5_04380C_A, C5_04960W_A, C6_00290W_A, C6_00760W_A, C6_01360W_A, C6_01370W_A, C6_01550C_A, C6_01560W_A, C6_01980C_A, C6_02330W_A,
C7_00350C_A, C7_01430C_A, LSM4, C7_04090C_A, ENV7, C7_04210C_A, CBF1, CBP1, CDC19, CDC21, CDR1, CDR4, CIT1, CRZ2, CR_02630C_A, CR_03470W_A, CR_03780C_A, CR_03930C_A, CR_03940W_A, CR_04680C_A, CR_04710W_A, CR_04820W_A, CR_06090W_A, CR_06140W_A, CR_07140C_A,
CR_08260C_A, CR_08270W_A, CR_08280W_A, CR_09530C_A, CSR1, CTA4, CUP9, CYB2, CYC1, CYP1, DEF1, DFI1, DPP3, DRE2, DYN1, EAF6, ECM15, ECM33, EMC9, ENO1, ERG25, ERG251, ERG6, FCR1, FET31,
FET34, GAC2, GAL1, GAL10, GAL102, GAL7, GCN1, GCN4, GIT3, GLK1, GLN1, GLN3, GLX3, GNP1, GPR1, GRF10, GRP2, GSL1, HAP41, HGT6, HGT7, HGT8, HSP104, HSP21, HSP70,
IFA14, IFD6, INO2, IPT1, ISU1, KAR2, LYS22, MDJ2, MDR1, MIG1, MNN12, MNN14, MNN22, MNN24, MOH1, MP65, MSI3, MSN4, NCE102, NDT80, NRG1, OPT1, OPT2, PDC11, PEX4,
PFK1, PFK2, PGA32, PGA45, PGA56, PGA59, PGA62, PGK1, PHA2, PIR1, PLB1, PMA1, PMT6, PTR22, QDR1, RAD32, RBT4, RBT5, RCT1, RGS2, RHB1, RHD1, RHR2, RMT2, RNR22,
ROD1, RPL42, RPS12, RPS16A, RTF1, RVB2, SAM2, SBP1, SCS7, SEF1, SET3, SET6, SFL1, SFP1, SFU1, SGS1, SHA3, SIM1, SIS1, SMD3, SMI1, SRR1, SSA2, SSN6, STP2,
STP4, SUN41, SUR2, SUR7, SWE1, TCC1, TDH3, TEC1, TEF4, TIM21, TLO34, TOS1, TPO4, TRR1, TSR1, TYE7, URA3, VPS27, VRG4, WOR2, WOR4, YHB1, YNK1, YOR1, YWP1,
ZCF1, ZCF20, ZCF31, ZRT2, ZSF1, ZWF1, tC(GCA)1, tC(GCA)2, tD(GUC)6, tG(GCC)1, tH(GUG)3, tK(CUU)2, tN(GUU)1, tS(GCU)2, tT(AGU)1, C7_01770W_A, C2_00130W_A, C6_00450C_A, CR_04670C_A, CR_05320C_A, C5_01120W_A, C2_10040W_A, C1_02140C_A, C4_06750C_A, C1_13150W_A,
C5_04040C_A, C4_02380W_A, C4_02730C_A, C5_02950C_A, C2_00990W_A, C7_04220W_A, C5_04820W_A, C3_07720C_A, C1_10370W_A

Northern blot - wt vs TF mutant (indirect evidence; PMID 16267276). Strain SC5314. Condition: Serum 37oC. Genes positively regulated (5):
ALS1, ECE1, HGC1, HWP1, IHD1

Northern blot - wt vs TF mutant (indirect evidence; PMID 16267276). Strain SC5314. Condition: Control. Genes positively regulated (1):
ALS1

Microarray analysis - wt vs TF mutant (indirect evidence; PMID 16267276). Strain SC5314. Condition: Lee's medium 25oC. Genes positively regulated (2):
ALS3, RBT1

Microarray analysis - wt vs TF mutant (indirect evidence; PMID 16267276). Strain SC5314. Condition: Lee's medium 37oC. Genes positively regulated (10):
ALS3, ECE1, HGC1, HWP1, HYR1, IHD1, IRO1, MAL2, RBT1, SAP5

Microarray analysis - wt vs TF mutant (indirect evidence; PMID 16267276). Strain SC5314. Condition: Serum 37oC. Genes positively regulated (8):
ALS3, ECE1, HGC1, HWP1, HYR1, IHD1, RBT1, SAP5

Microarray analysis - wt vs TF mutant (indirect evidence; PMID 16267276). Strain SC5314. Condition: Control. Genes negatively regulated (6):
ALS3, RTT102, HSP31, HWP1, HYR1, IHD1

Northern blot - wt vs TF mutant (indirect evidence; PMID 16267276). Strain SC5314. Condition: Lee's medium 37oC. Genes positively regulated (2):
HGC1, IHD1

Microarray analysis - wt vs TF mutant (indirect evidence; PMID 16267276). Strain SC5314. Condition: Lee's medium 25oC. Genes negatively regulated (3):
HGC1, HWP1, SAP5

Microarray analysis - wt vs TF mutant (indirect evidence; PMID 16267276). Strain SC5314. Condition: Lee's medium 37oC. Genes negatively regulated (1):
HSP31

Microarray analysis - wt vs TF mutant (indirect evidence; PMID 16267276). Strain SC5314. Condition: Serum 37oC. Genes negatively regulated (1):
RGT1

Microarray analysis - wt vs TF mutant (indirect evidence; PMID 16267276). Strain SC5314. Condition: Control. Genes positively regulated (1):
SAP5

RT-PCR - wt vs TF mutant (indirect evidence; PMID 28787458). Strain SC5314. Condition: YPD growth, 37.C, 5% CO2 during 24h. Genes negatively regulated (1):
CIT1

RT-PCR - wt vs TF mutant (indirect evidence; PMID 28787458). Strain SN152. Condition: YPD agar at 37.C in 5% CO2. Genes negatively regulated (1):
CIT1

RT-PCR - wt vs TF mutant (indirect evidence; PMID 28787458). Strain CAI4. Condition: YPD agar at 37.C. Genes negatively regulated (1):
SFL2

RT-PCR - wt vs TF mutant (indirect evidence; PMID 28787458). Strain SN152. Condition: YPD agar at 37.C in 5% CO2. Genes positively regulated (1):
SFL2

Microarray WT vs TF mutant (indirect evidence; PMID 30615616). Strain SN95. Condition: Control, YPD, 30.C. Genes negatively regulated (30):
ARD, ATO2, C2_09510C_A, C3_02630C_A, C3_06390W_A, EVP1, C5_03480C_A, C5_04140W_A, C7_01510W_A, C7_03480W_A, CDG1, CIT1, CR_05450C_A, CR_10410C_A, ECM22, IDP2, IMG2, MDM34, OPT1, PGA26, PHO113, PHR1, PLC2, PUT1, PUT2,
RAT1, RGA2, RHD3, SUT1, ZCF31

RT-PCR - wt vs TF overexpression (indirect evidence; PMID 30615616). Strain SN95. Condition: Control, YPD, 30.C. Genes positively regulated (2):
HWP1, TEC1

RT-PCR - wt vs TF mutant (indirect evidence; PMID 30615616). Strain SN95. Condition: Control, YPD, 30.C. Genes positively regulated (1):
TEC1

RT-PCR - wt vs TF mutant (indirect evidence; PMID 30615616). Strain SN95. Condition: Filamentous growth (YPD + 10% serum at 37.C for 1h). Genes positively regulated (1):
TEC1

RT-PCR - wt vs TF mutant (indirect evidence; PMID 31449848). Strain SN152. Condition: Control, YPD, 30.C. Genes positively regulated (3):
CDR1, CDR2, TAC1

NanoString wt vs TF mutant (indirect evidence; PMID 34982775). Strain SC5314. Condition: YNBN2.5AG (11 mM glucose) at 30.C for 3 hours. Genes positively regulated (3):
ECE1, HGC1, HWP1

Microarray WT vs TF mutant (indirect evidence; PMID 30615616). Strain SN95. Condition: Filamentous growth (YPD + 10% serum at 37.C for 3h). Genes positively regulated (115):
AAT21, ADAEC, AHR1, ALS2, ALS3, ALS4, AMS1, ARA1, AUR1, BRG1, C1_00270W_A, C1_01620C_A, C1_01630W_A, C1_03870C_A, C1_05520W_A, C1_08900W_A, C1_10360C_A, C1_11200W_A, C2_01750C_A, C2_01820C_A, ZRC1, ZTA1, C3_00830C_A, C4_02770C_A, C4_04800W_A,
C4_05980C_A, C5_00100C_A, C5_01070C_A, C5_04260W_A, C5_04960W_A, C6_02330W_A, C6_02380W_A, C6_02980C_A, C6_03320W_A, C6_04420W_A, C7_00350C_A, C7_04210C_A, CDC46, CIP1, CLA4, CLB2, CPA2, FRK1, CR_06140W_A, CR_09010C_A, CR_09070C_A, CR_09440C_A, CSH1, CTA4, CYB5,
CYS3, DDR48, DOG1, EBP1, ECE1, ECM4, ERG10, ERG11, ERG2, ERG24, ERG25, ERG5, ERG6, FET34, FLO8, GAC2, GAD1, GAP5, GCA1, GCN4, GDB1, GDH3, GPH1, GRP2, GST2,
HSP70, HWP1, HYR1, IHD1, IRO1, LAG1, MIT1, MNN1, MNN13, MNN22, MRF1, OPT2, OPT4, OPT8, OYE23, PGA54, PHM7, PHR2, PLB5, PRP22, PTP3, PYC2, RBT1, RBT4, RCT1,
RNR1, ROB1, SCS7, SFU1, SMI1B, SOD5, SUI1, SUN41, SUR7, TBF1, TOS1, URA7, ZCF27, C5_01330W_A, C2_04910W_A

Microarray WT vs TF mutant (indirect evidence; PMID 30615616). Strain SN95. Condition: Filamentous growth (YPD + 10% serum at 37.C for 1h). Genes negatively regulated (183):
AAT22, ABC1, ARD, ARX1, BMS1, BUD22, BUD5, C1_01160C_A, C1_01860W_A, C1_04040C_A, C1_06760C_A, C1_08630W_A, C1_09320C_A, C1_10200C_A, C1_10440W_A, C1_10470W_A, C1_10580C_A, CWP419, C1_12610W_A, C1_12680W_A, C1_13130C_A, C1_14080W_A, C1_14160W_A, HMA1, C2_01030W_A,
C2_02540W_A, C2_03560C_A, C2_05300C_A, C2_05520W_A, C2_06480W_A, C2_09160W_A, PPR11, C2_10740C_A, C3_00300W_A, C3_00590W_A, C3_01520C_A, C3_02020W_A, C3_02630C_A, C3_05140C_A, C3_05160C_A, C3_05950W_A, C3_06370C_A, C3_06740W_A, C3_06830C_A, C3_07670W_A, C4_00690C_A, C4_00750C_A, C4_00880W_A, C4_02430W_A, C4_03190W_A,
AIF1, SAK1, C4_06210C_A, C4_06850C_A, C4_07060W_A, BRR2, C5_00260W_A, C5_00790C_A, C5_00820W_A, PPR4, C5_01610W_A, C5_02010C_A, C5_03480C_A, C5_03910C_A, C5_04140W_A, C5_05340W_A, C6_02350C_A, C6_02370C_A, C6_03370W_A, C6_03440W_A, C6_04060W_A, C6_04180W_A, C6_04530C_A, C7_00330C_A, C7_00490C_A,
C7_01030C_A, C7_01660C_A, CCC2, CCN1, CHT2, CNS1, COI1, CR_01260W_A, CR_01410C_A, CR_02890C_A, CR_03760W_A, CR_04140W_A, CR_04160C_A, CR_04240C_A, CR_04300W_A, CR_05550C_A, CR_07320C_A, CR_08500W_A, CR_09190C_A, CR_10410C_A, CWH8, CYS4, DBF4, DED1, DIP2,
DRG1, EFG1, ELP3, ENA2, ENG1, FAL1, FET31, FLO9, FMA1, FTR1, FTR2, FUN12, FUN31, GCD7, GIN4, GPR1, GUS1, GUT1, HAS1, HNM1, JIP5, LAS1, LRG1, MEU1, MEX67,
MIS12, NCS2, NIP1, NMA111, NOC4, NOP13, NOP4, NUP, NUP188, PGA13, PGA7, PHO4, PHO84, PHO87, PIF1, PIR1, POP3, PPT1, PRP8, PTC8, PWP2, RAT1, RBE1, RCL1, RFG1,
RHD1, RHD3, RIX7, RKI1, RLI1, RMT2, RPA135, RPM2, RPO41, SAC7, SAM50, SFP1, SGD1, SMM1, SUI2, SUT1, SUV3, TIF5, TIM23, TIM50, TRM1, TRM2, TSR1, TSR2, URA2,
UTP20, UTP21, UTP5, UTP8, UTP9, VTC3, YMC1, YVH1

Microarray WT vs TF mutant (indirect evidence; PMID 30615616). Strain SN95. Condition: Filamentous growth (YPD + 10% serum at 37.C for 3h). Genes negatively regulated (67):
ABC1, ADO1, ALD5, ATP3, C1_04990C_A, C1_06840C_A, C1_10140C_A, C1_10470W_A, C2_00400C_A, C2_03560C_A, C2_05640W_A, C2_08620W_A, C2_09620W_A, C3_00500C_A, C3_01610W_A, QCR6, C3_06140W_A, C4_03600C_A, C4_04230W_A, C5_03480C_A, C5_04140W_A, C6_02460C_A, CAR2, CHT2, COI1,
CR_09350C_A, CYC1, CYT1, DAG7, ECM21, FBP1, FCY24, FET31, GSY1, HSP60, LAT1, LSC1, LSC2, MAF1, MDH1, MDH1-1, MET28, MIG1, MRPL10, MRPL37, PCL7, PDA1, PDB1, PDX1, PGA26,
PGM2, PHO87, PIR1, PST3, PTR22, QCR2, RBT5, RHD1, RHD3, RKI1, SOD6, THI20, TIM9, TPO3, TUF1, YCP4, YHB4

Microarray WT vs TF mutant (indirect evidence; PMID 30615616). Strain SN95. Condition: Control, YPD, 30.C. Genes positively regulated (41):
ADAEC, AHR1, ALS1, ALS4, ARA1, ARO8, BMT4, BMT6, BUL1, C1_03150C_A, C1_03490W_A, C1_10710C_A, C2_00760C_A, ZTA1, C3_01180C_A, C3_05450C_A, C6_00250W_A, C6_00290W_A, C6_02560W_A, C7_03860W_A, CAN2, CR_05750W_A, CR_09010C_A, CTA4, DEF1,
DUR1,2, EBP1, ENA21, FET34, GAD1, GOR1, IRO1, MET14, NAT2, NCE4, NRG1, PHM7, PYC2, RCT1, VPS70, YWP1

Microarray WT vs TF mutant (indirect evidence; PMID 30615616). Strain SN95. Condition: Filamentous growth (YPD + 10% serum at 37.C for 1h). Genes positively regulated (142):
AHP1, AHR1, ALS1, ALS2, ALS3, ALS4, AMS1, ARA1, ARE2, BMT6, BUD2, C1_05950C_A, C1_07100C_A, C1_08680C_A, C1_10360C_A, C1_11200W_A, C1_13260W_A, C2_00760C_A, C2_00770W_A, C2_01250W_A, C2_02410W_A, C2_07630C_A, FPK1, C3_00310C_A, C3_01280W_A,
C3_01940C_A, YSY6, C3_02880W_A, C3_03230C_A, C3_05550C_A, C3_06670C_A, C4_00170W_A, C4_00420C_A, C4_02340W_A, C4_02770C_A, C4_02860W_A, C4_03770W_A, UBC13, C5_01070C_A, C5_01230C_A, C5_01420W_A, SRG1, C5_04260W_A, GPX31, C6_01460C_A, C6_02330W_A, C6_03310W_A, C6_03320W_A, C6_04550C_A, C7_00760C_A,
MSC3, C7_02610C_A, C7_03260C_A, C7_03370C_A, CAN3, CDC11, CDC21, CFL11, CHS5, CLC1, CRG1, CR_00060C_A, CR_00090C_A, CR_00990W_A, CR_01490C_A, CR_02460W_A, CR_03000C_A, CR_05440W_A, CR_05800C_A, CR_06170W_A, CR_08300C_A, CR_09010C_A, CR_09750C_A, CR_10040W_A, CSP37,
CTR1, DOG1, DOS2, DOT5, DPM1, DPM2, DQD1, ECE1, ECM15, ECM4, ERG10, ERG3, ERG4, ERV1, ERV29, FET34, FRE7, GAP5, GCA2, GDB1, GOR1, GPA2, GPD1, GPX2, GST2,
HAK1, HBR2, HEM14, HGT1, HSP21, HWP1, IHD1, LMO1, LPI9, LYS143, MIT1, MKK2, MNN13, MNN22, MRF1, MUM2, NTH1, OPT2, PEX4, PHM7, PMT4, PNC1, POL93, PRP22, RAS1,
RBT1, RCT1, RDI1, RIB4, RSR1, SCS7, SEC18, SEC20, SEC22, SFU1, SKN1, SMI1, SPC3, UBC8, YIM1, YSA1, C1_06140C_A

Systematic name: C6_04350C_A
Product: Flo8p
